MNXR177322: RXN-8795.c

Reaction: H(+) + dihydrogeranylgeranyl-bacteriopheophytin + NADPH = NADP(+) + tetrahydrogeranylgeranyl-bacteriopheophytin
Mass and charge balanced.

The same reaction in each source database:
- ModelSEED rxn25158 (RXN-8795.c): NADPH + H+ + dihydrogeranylgeranyl-bacteriopheophytin = NADP + tetrahydrogeranylgeranyl-bacteriopheophytin
